Beta oxidation of odd-chain fatty acids (mitochondrial) in Homo sapiens
Subsystem of Human-GEM, a genome-scale metabolic model of Homo sapiens. It holds 38 reactions and 11 genes.

- FAD + heneicosanoyl-CoA -> (2E)-heneicosenoyl-CoA + FADH2 in the mitochondria. medium-chain acyl-CoA dehydrogenase (heneicosanoyl-CoA) (EC 1.3.8.7, 1.3.8.8, 1.3.8.9, 1.3.99.-), encoded by ACADVL or ACADL or ACADM or ACAD9.
- (2E)-heneicosenoyl-CoA + H2O -> 3-hydroxyheneicosanoyl-CoA in the mitochondria. hydroxyacyl-CoA dehydrogenase trifunctional multienzyme complex ((2E)-heneicosenoyl-CoA) (EC 4.2.1.17), encoded by HADHA.
- 3-hydroxyheneicosanoyl-CoA + NAD+ -> 3-oxoheneicosanoyl-CoA + H+ + NADH in the mitochondria. 3-hydroxyacyl-CoA dehydrogenase (3-hydroxyheneicosanoyl-CoA) (EC 1.1.1.35, 1.1.1.211), encoded by HADHA and HADHB.
- 3-oxoheneicosanoyl-CoA + CoA -> acetyl-CoA + nonadecanoyl-CoA in the mitochondria. acetyl-CoA C-acyltransferase (3-oxoheneicosanoyl-CoA) (EC 2.3.1.16, 1.1.1.211), encoded by HADHA and HADHB.
- FAD + nonadecanoyl-CoA -> (2E)-nonadecenoyl-CoA + FADH2 in the mitochondria. medium-chain acyl-CoA dehydrogenase (nonadecanoyl-CoA) (EC 1.3.8.7, 1.3.8.8, 1.3.8.9, 1.3.99.-), encoded by ACADVL or ACADL or ACADM or ACAD9.
- (2E)-nonadecenoyl-CoA + H2O -> 3-hydroxynonadecanoyl-CoA in the mitochondria. hydroxyacyl-CoA dehydrogenase trifunctional multienzyme complex ((2E)-nonadecenoyl-CoA) (EC 4.2.1.17), encoded by HADHA.
- 3-hydroxynonadecanoyl-CoA + NAD+ -> 3-oxononadecanoyl-CoA + H+ + NADH in the mitochondria. 3-hydroxyacyl-CoA dehydrogenase (3-hydroxynonadecanoyl-CoA) (EC 1.1.1.35, 1.1.1.211), encoded by HADHA and HADHB.
- 3-oxononadecanoyl-CoA + CoA -> acetyl-CoA + heptadecanoyl-CoA in the mitochondria. acetyl-CoA C-acyltransferase (3-oxononadecanoyl-CoA) (EC 2.3.1.16, 1.1.1.211), encoded by HADHA and HADHB.
- FAD + heptadecanoyl-CoA -> (2E)-heptadecenoyl-CoA + FADH2 in the mitochondria. medium-chain acyl-CoA dehydrogenase (heptadecanoyl-CoA) (EC 1.3.8.7, 1.3.8.8, 1.3.8.9, 1.3.99.-), encoded by ACADVL or ACADL or ACADM or ACAD9.
- (2E)-heptadecenoyl-CoA + H2O -> 3-hydroxyheptadecanoyl-CoA in the mitochondria. hydroxyacyl-CoA dehydrogenase trifunctional multienzyme complex ((2E)-heptadecenoyl-CoA) (EC 4.2.1.17), encoded by HADHA.
- 3-hydroxyheptadecanoyl-CoA + NAD+ -> 3-oxoheptadecanoyl-CoA + H+ + NADH in the mitochondria. 3-hydroxyacyl-CoA dehydrogenase (3-hydroxyheptadecanoyl-CoA) (EC 1.1.1.35, 1.1.1.211), encoded by HADHA and HADHB.
- 3-oxoheptadecanoyl-CoA + CoA -> acetyl-CoA + pentadecanoyl-CoA in the mitochondria. acetyl-CoA C-acyltransferase (3-oxoheptadecanoyl-CoA) (EC 2.3.1.16, 1.1.1.211), encoded by HADHA and HADHB.
- FAD + pentadecanoyl-CoA -> (2E)-pentadecenoyl-CoA + FADH2 in the mitochondria. medium-chain acyl-CoA dehydrogenase (pentadecanoyl-CoA) (EC 1.3.8.7, 1.3.8.8, 1.3.8.9, 1.3.99.-), encoded by ACADVL or ACADL or ACADM or ACAD9.
- (2E)-pentadecenoyl-CoA + H2O -> 3-hydroxypentadecanoyl-CoA in the mitochondria. hydroxyacyl-CoA dehydrogenase trifunctional multienzyme complex ((2E)-pentadecenoyl-CoA) (EC 4.2.1.17), encoded by HADHA.
- 3-hydroxypentadecanoyl-CoA + NAD+ -> 3-oxopentadecanoyl-CoA + H+ + NADH in the mitochondria. 3-hydroxyacyl-CoA dehydrogenase (3-hydroxypentadecanoyl-CoA) (EC 1.1.1.35, 1.1.1.211), encoded by (HADHA and HADHB) or HADH or HSD17B10.
- 3-oxopentadecanoyl-CoA + CoA -> acetyl-CoA + tridecanoyl-CoA in the mitochondria. acetyl-CoA C-acyltransferase (3-oxopentadecanoyl-CoA) (EC 2.3.1.16, 1.1.1.211), encoded by HADHA and HADHB.
- FAD + tridecanoyl-CoA -> (2E)-tridecenoyl-CoA + FADH2 in the mitochondria. medium-chain acyl-CoA dehydrogenase (tridecanoyl-CoA) (EC 1.3.8.7, 1.3.8.8, 1.3.8.9, 1.3.99.-), encoded by ACADVL or ACADL or ACADM or ACAD9.
- (2E)-tridecenoyl-CoA + H2O -> 3-hydroxytridecanoyl-CoA in the mitochondria. hydroxyacyl-CoA dehydrogenase trifunctional multienzyme complex ((2E)-tridecenoyl-CoA) (EC 4.2.1.17), encoded by HADHA.
- 3-hydroxytridecanoyl-CoA + NAD+ -> 3-oxotridecanoyl-CoA + H+ + NADH in the mitochondria. 3-hydroxyacyl-CoA dehydrogenase (3-hydroxytridecanoyl-CoA) (EC 1.1.1.35, 1.1.1.211), encoded by (HADHA and HADHB) or HADH or HSD17B10.
- 3-oxotridecanoyl-CoA + CoA -> acetyl-CoA + undecanoyl-CoA in the mitochondria. acetyl-CoA C-acyltransferase (3-oxotridecanoyl-CoA) (EC 2.3.1.16, 1.1.1.211), encoded by (HADHA and HADHB) or ACAA2.
- FAD + undecanoyl-CoA -> (2E)-undecenoyl-CoA + FADH2 in the mitochondria. medium-chain acyl-CoA dehydrogenase (undecanoyl-CoA) (EC 1.3.8.7, 1.3.99.-), encoded by ACADM or ACAD9.
- (2E)-undecenoyl-CoA + H2O -> 3-hydroxyundecanoyl-CoA in the mitochondria. enoyl-CoA hydratase ((2E)-undecenoyl-CoA) (EC 4.2.1.17), encoded by HADHA or ECHS1.
- 3-hydroxyundecanoyl-CoA + NAD+ -> 3-oxoundecanoyl-CoA + H+ + NADH in the mitochondria. 3-hydroxyacyl-CoA dehydrogenase (3-hydroxyundecanoyl-CoA) (EC 1.1.1.35, 1.1.1.211), encoded by (HADHA and HADHB) or HADH or HSD17B10.
- 3-oxoundecanoyl-CoA + CoA -> acetyl-CoA + nonanoyl-CoA in the mitochondria. acetyl-CoA C-acyltransferase (3-oxoundecanoyl-CoA) (EC 2.3.1.16, 1.1.1.211), encoded by (HADHA and HADHB) or ACAA2.
- FAD + nonanoyl-CoA -> (2E)-nonenoyl-CoA + FADH2 in the mitochondria. medium-chain acyl-CoA dehydrogenase (nonanoyl-CoA) (EC 1.3.8.7, 1.3.99.-), encoded by ACADM or ACAD9.
- (2E)-nonenoyl-CoA + H2O -> 3-hydroxynonanoyl-CoA in the mitochondria. enoyl-CoA hydratase ((2E)-nonenoyl-CoA) (EC 4.2.1.17), encoded by HADHA or ECHS1.
- 3-hydroxynonanoyl-CoA + NAD+ -> 3-oxononanoyl-CoA + H+ + NADH in the mitochondria. 3-hydroxyacyl-CoA dehydrogenase (3-hydroxynonanoyl-CoA) (EC 1.1.1.35, 1.1.1.211), encoded by (HADHA and HADHB) or HADH or HSD17B10.
- 3-oxononanoyl-CoA + CoA -> acetyl-CoA + heptanoyl-CoA in the mitochondria. acetyl-CoA C-acyltransferase (3-oxononanoyl-CoA) (EC 2.3.1.16, 1.1.1.211), encoded by (HADHA and HADHB) or ACAA2.
- FAD + heptanoyl-CoA -> (2E)-heptenoyl-CoA + FADH2 in the mitochondria. medium-chain acyl-CoA dehydrogenase (heptanoyl-CoA) (EC 1.3.8.7, 1.3.99.-), encoded by ACADM or ACAD9.
- (2E)-heptenoyl-CoA + H2O -> 3-hydroxyheptanoyl-CoA in the mitochondria. enoyl-CoA hydratase ((2E)-heptenoyl-CoA) (EC 4.2.1.17), encoded by HADHA or ECHS1.
- 3-hydroxyheptanoyl-CoA + NAD+ -> 3-oxoheptanoyl-CoA + H+ + NADH in the mitochondria. 3-hydroxyacyl-CoA dehydrogenase (3-hydroxyheptanoyl-CoA) (EC 1.1.1.35, 1.1.1.211), encoded by (HADHA and HADHB) or HADH or HSD17B10.
- 3-oxoheptanoyl-CoA + CoA -> acetyl-CoA + pentanoyl-CoA in the mitochondria. acetyl-CoA C-acyltransferase (3-oxoheptanoyl-CoA) (EC 2.3.1.16, 1.1.1.211), encoded by (HADHA and HADHB) or ACAA2.
- FAD + pentanoyl-CoA -> (2E)-pentenoyl-CoA + FADH2 in the mitochondria. acyl-CoA dehydrogenase short/branched chain (pentanoyl-CoA) (EC 1.3.8.5), encoded by ACADSB.
- (2E)-pentenoyl-CoA + H2O -> 3-hydroxypentanoyl-CoA in the mitochondria. enoyl-CoA hydratase, short chain ((2E)-pentenoyl-CoA) (EC 4.2.1.17), encoded by ECHS1.
- 3-hydroxypentanoyl-CoA + NAD+ -> 3-oxopentanoyl-CoA + H+ + NADH in the mitochondria. 3-hydroxyacyl-CoA dehydrogenase (3-hydroxypentanoyl-CoA) (EC 1.1.1.35, 1.1.1.211), encoded by HADH or HSD17B10.
- 3-oxopentanoyl-CoA + CoA -> acetyl-CoA + propanoyl-CoA in the mitochondria. acetyl-CoA:propanoyl-CoA 2-C-acetyltransferase (EC 2.3.1.16, 1.1.1.211), encoded by ACAA2.
- (10Z)-heptadecenoyl-CoA + 7 CoA + 6 FAD + 7 H2O + 7 NAD+ -> 7 acetyl-CoA + 6 FADH2 + 7 H+ + 7 NADH + propanoyl-CoA in the mitochondria. (10Z)-heptadecenoyl-CoA oxidation, no gene assigned.
- 9-heptadecenoyl-CoA + 7 CoA + 6 FAD + 7 H2O + 7 NAD+ -> 7 acetyl-CoA + 6 FADH2 + 7 H+ + 7 NADH + propanoyl-CoA in the mitochondria. 9-heptadecenoyl-CoA oxidation, no gene assigned.

Genes: ACADVL, ACADL, ACADM, ACAD9, HADHA, HADHB, HADH, HSD17B10, ACAA2, ECHS1, ACADSB